Riboflavin biosynthesis in Paenarthrobacter aurescens (strain TC1)

Class: Cofactor biosynthesis

Sub-pathway: riboflavin from 2-hydroxy-3-oxobutyl phosphate and 5-amino-6-(D-ribitylamino)uracil
Step 1 of 2: 6,7-dimethyl-8-ribityllumazine synthase, gene ribH (AAur_1829), UniProt A1R5R8, EC 2.5.1.78
  (2S)-2-hydroxy-3-oxobutyl phosphate + 5-amino-6-(D-ribitylamino)uracil = 6,7-dimethyl-8-(1-D-ribityl)lumazine + phosphate + 2 H2O + H(+) [RHEA:26152]
  Evidence for the pathway: by sequence model
